isopropylamine degradation (MetaCyc pathway)

15 reactions in ModelSEED biochemistry, ordered through shared intermediates.

1. H2O + NADP + Propanal => NADPH + 2 H+ + Propionate
  RXN-8946.c.metaexp.NADP_NADPH, rxn08110; dG'0 -11.1 +/- 0.7 kcal/mol (eQuilibrator)
2. H2O + NAD + Propanal => NADH + 2 H+ + Propionate
  RXN-8946.c.metaexp.NAD_NADH, rxn09967; dG'0 -11.0 +/- 0.7 kcal/mol (eQuilibrator)
3. ATP + L-Glutamate + 2-Propanamine <=> ADP + Phosphate + H+ + GIPA
  RXN-8940.c, rxn25245; dG'0 -3.7 +/- 0.6 kcal/mol (eQuilibrator)
4. O2 + H+ + GIPA + NADH-P-OR-NOP <=> H2O + GALO + NAD-P-OR-NOP
  RXN-8941.c, rxn25246
5. H2O + GALO <=> L-Glutamate + L-2-aminopropan-1-ol
  RXN-8942.c, rxn25249; dG'0 -3.9 +/- 0.7 kcal/mol (eQuilibrator)
6. L-2-aminopropan-1-ol + NAD-P-OR-NOP <=> H+ + L-2-aminopropionaldehyde + NADH-P-OR-NOP
  RXN-8943.c, rxn25250
7. H2O + L-2-aminopropionaldehyde + NAD-P-OR-NOP <=> L-Alanine + 2 H+ + NADH-P-OR-NOP
  RXN-8945.c, rxn25254
8. L-2-aminopropan-1-ol => NH3 + Propanal
  RXN-8944.c, rxn25253; dG'0 -6.7 +/- 0.8 kcal/mol (Group contribution)
9. H2O + Propanal + NAD-P-OR-NOP <=> 2 H+ + Propionate + NADH-P-OR-NOP
  RXN-8946.c, rxn25257
10. NADPH + O2 + H+ + GIPA => H2O + NADP + GALO
  RXN-8941.c.metaexp.NADP_NADPH, rxn37378
11. NADH + O2 + H+ + GIPA => H2O + NAD + GALO
  RXN-8941.c.metaexp.NAD_NADH, rxn37379
12. NADP + L-2-aminopropan-1-ol <=> NADPH + H+ + L-2-aminopropionaldehyde
  RXN-8943.c.metaexp.NADP_NADPH, rxn37380; dG'0 6.8 +/- 0.3 kcal/mol (eQuilibrator)
13. H2O + NADP + L-2-aminopropionaldehyde => NADPH + L-Alanine + 2 H+
  RXN-8945.c.metaexp.NADP_NADPH, rxn37382; dG'0 -9.0 +/- 0.6 kcal/mol (eQuilibrator)
14. NAD + L-2-aminopropan-1-ol <=> NADH + H+ + L-2-aminopropionaldehyde
  RXN-8943.c.metaexp.NAD_NADH, rxn37381; dG'0 6.9 +/- 0.3 kcal/mol (eQuilibrator)
15. H2O + NAD + L-2-aminopropionaldehyde => NADH + L-Alanine + 2 H+
  RXN-8945.c.metaexp.NAD_NADH, rxn37383; dG'0 -9.0 +/- 0.6 kcal/mol (eQuilibrator)

Classes: Amine and Polyamine Degradation; Degradation/Utilization/Assimilation